Ortholog: endoplasmic reticulum protein 27
KEGG ortholog K20355
Symbol: ERP27

Functional classification:
  KEGG Orthology (KO) > Brite Hierarchies > Protein families: genetic information processing > Membrane trafficking
  Membrane trafficking > Endoplasmic reticulum (ER) - Golgi transport > Forward pathways > PDI family proteins

Genes in model organisms:
  Homo sapiens (human): ERP27
  Mus musculus (house mouse): Erp27
  Rattus norvegicus (rat): Erp27
  Danio rerio (zebrafish): erp27

References:
  Alanen HI et al. ERp27, a new non-catalytic endoplasmic reticulum-located human protein disulfide isomerase family member, interacts with ERp57. J Biol Chem 281:33727-38 (2006) PMID:16940051
